Organism: Psychrobacter cryohalolentis (strain ATCC BAA-1226 / DSM 17306 / VKM B-2378 / K5)

Member: Phospho-N-acetylmuramoyl-pentapeptide-transferase, gene mraY (Pcryo_2375), UniProt Q1Q851, EC 2.7.8.13
  UDP-N-acetyl-alpha-D-muramoyl-L-alanyl-gamma-D-glutamyl-meso-2,6-diaminopimeloyl-D-alanyl-D-alanine + di-trans,octa-cis-undecaprenyl phosphate = di-trans,octa-cis-undecaprenyl diphospho-N-acetyl-alpha-D-muramoyl-L-alanyl-D-glutamyl-meso-2,6-diaminopimeloyl-D-alanyl-D-alanine + UMP [RHEA:28386]
  Cofactors: Mg(2+)
  Location: Cell inner membrane; Multi-pass membrane protein
  Function: Catalyzes the initial step of the lipid cycle reactions in the biosynthesis of the cell wall peptidoglycan: transfers peptidoglycan precursor phospho-MurNAc-pentapeptide from UDP-MurNAc-pentapeptide onto the lipid carrier undecaprenyl phosphate, yielding undecaprenyl-pyrophosphoryl-MurNAc-pentapeptide, known as lipid I.
  Evidence for the pathway: by sequence model
Member: UDP-N-acetylglucosamine 1-carboxyvinyltransferase, gene murA (Pcryo_2194), UniProt Q1Q8N2, EC 2.5.1.7
  phosphoenolpyruvate + UDP-N-acetyl-alpha-D-glucosamine = UDP-N-acetyl-3-O-(1-carboxyvinyl)-alpha-D-glucosamine + phosphate [RHEA:18681]
  Location: Cytoplasm
  Evidence for the pathway: by sequence model
Member: UDP-N-acetylenolpyruvoylglucosamine reductase, gene murB (Pcryo_1470), UniProt Q1QAQ4, EC 1.3.1.98
  UDP-N-acetyl-alpha-D-muramate + NADP(+) = UDP-N-acetyl-3-O-(1-carboxyvinyl)-alpha-D-glucosamine + NADPH + H(+) [RHEA:12248]
  Cofactors: FAD
  Location: Cytoplasm
  Function: Cell wall formation.
  Evidence for the pathway: by sequence model
Member: UDP-N-acetylmuramate--L-alanine ligase, gene murC (Pcryo_2031), UniProt Q1Q945, EC 6.3.2.8
  UDP-N-acetyl-alpha-D-muramate + L-alanine + ATP = UDP-N-acetyl-alpha-D-muramoyl-L-alanine + ADP + phosphate + H(+) [RHEA:23372]
  Location: Cytoplasm
  Function: Cell wall formation.
  Evidence for the pathway: by sequence model
Member: UDP-N-acetylmuramoylalanine--D-glutamate ligase, gene murD (Pcryo_2343), UniProt Q1Q883, EC 6.3.2.9
  UDP-N-acetyl-alpha-D-muramoyl-L-alanine + D-glutamate + ATP = UDP-N-acetyl-alpha-D-muramoyl-L-alanyl-D-glutamate + ADP + phosphate + H(+) [RHEA:16429]
  Location: Cytoplasm
  Function: Cell wall formation. Catalyzes the addition of glutamate to the nucleotide precursor UDP-N-acetylmuramoyl-L-alanine (UMA).
  Evidence for the pathway: by sequence model
Member: UDP-N-acetylglucosamine--N-acetylmuramyl-(pentapeptide) pyrophosphoryl-undecaprenol N-acetylglucosamine transferase, gene murG (Pcryo_2032), UniProt Q1Q944, EC 2.4.1.227
  di-trans,octa-cis-undecaprenyl diphospho-N-acetyl-alpha-D-muramoyl-L-alanyl-D-glutamyl-meso-2,6-diaminopimeloyl-D-alanyl-D-alanine + UDP-N-acetyl-alpha-D-glucosamine = di-trans,octa-cis-undecaprenyl diphospho-[N-acetyl-alpha-D-glucosaminyl-(1->4)]-N-acetyl-alpha-D-muramoyl-L-alanyl-D-glutamyl-meso-2,6-diaminopimeloyl-D-alanyl-D-alanine + UDP + H(+) [RHEA:31227]
  Location: Cell inner membrane; Peripheral membrane protein; Cytoplasmic side
  Function: Cell wall formation. Catalyzes the transfer of a GlcNAc subunit on undecaprenyl-pyrophosphoryl-MurNAc-pentapeptide (lipid intermediate I) to form undecaprenyl-pyrophosphoryl-MurNAc-(pentapeptide)GlcNAc (lipid intermediate II).
  Evidence for the pathway: by sequence model

Pathway: peptidoglycan biosynthesis (cell wall biogenesis) in Psychrobacter cryohalolentis (strain ATCC BAA-1226 / DSM 17306 / VKM B-2378 / K5).
